carnitine O-octanoyltransferase
KEGG ortholog K05940
Symbol: CROT
EC: 2.3.1.137

Pathways:
  Peroxisome (map04146)

Functional classification:
  Enzymes > 2. Transferases > 2.3  Acyltransferases > 2.3.1  Transferring groups other than aminoacyl groups > 2.3.1.137  carnitine O-octanoyltransferase

Genes in model organisms:
  Homo sapiens (human): CROT
  Mus musculus (house mouse): Crot
  Drosophila melanogaster (fruit fly): CROT
  Caenorhabditis elegans (nematode): F41E7.6, T20B3.1
  Rattus norvegicus (rat): Crot
  Danio rerio (zebrafish): crot

Cross-references:
  GO: 0008458

References:
  Farrell SO et al. Properties of purified carnitine acyltransferases of mouse liver peroxisomes. J Biol Chem 259:13089-95 (1984) PMID:6436243
